Damage-control phosphatase ARMT1 (gene ARMT1, UniProt Q6DJA3, HMDBP13127); also called Acidic residue methyltransferase 1, Protein-glutamate O-methyltransferase, Sugar phosphate phosphatase ARMT1

Organism: Xenopus tropicalis
EC: 3.1.3.-, 2.1.1.-
Specific function: Metal-dependent phosphatase that shows phosphatase activity against several substrates, including fructose-1-phosphate and fructose-6-phosphate (By similarity). Its preference for fructose-1-phosphate, a strong glycating agent that causes DNA damage rather than a canonical yeast metabolite, suggests a damage-control function in hexose phosphate metabolism (By similarity). Has also been shown to have O-methyltransferase activity that methylates glutamate residues of target proteins to form gamma-glutamyl methyl ester residues (By similarity). Possibly methylates PCNA, suggesting it is involved in the DNA damage response (By similarity).
Domains: DUF89 (PF01937)

Gene Ontology
Biological process: regulation of response to DNA damage stimulus; methylation
Molecular function: phosphatase activity; S-adenosylmethionine-dependent methyltransferase activity; fructose 6-phosphate aldolase activity; fructose-1-phosphatase activity; protein carboxyl O-methyltransferase activity; protein-glutamate O-methyltransferase activity; metal ion binding